Category: Lysosomal Cystine Transporter (LCT)
Organism: Homo sapiens
Source: TCDB, family

Members (4):
CTNS, SLC66A1, SLC66A2, TMEM44